1-acyl-sn-glycero-3-phosphocholine acylhydrolase
KEGG reaction R02746

Equation
1-Acyl-sn-glycero-3-phosphocholine + H2O <=> sn-Glycero-3-phosphocholine + Fatty acid

Compounds
- H2O (C00001, H2O)
- Fatty acid (C00162, CHO2R)
- sn-Glycero-3-phosphocholine (C00670, C8H21NO6P)
- 1-Acyl-sn-glycero-3-phosphocholine (C04230, C9H20NO7PR)

Substrate-product pairs
- Fatty acid / 1-Acyl-sn-glycero-3-phosphocholine (RC00020)
- sn-Glycero-3-phosphocholine / 1-Acyl-sn-glycero-3-phosphocholine (RC00041)

Pathways
- Glycerophospholipid metabolism (map00564)

Enzymes
- lysophospholipase (EC 3.1.1.5)

Orthologs
- lysophospholipase I (LYPLA1, K06128): human LYPLA1
- lysophospholipase III (LYPLA3, K06129): human PLA2G15
- phospholipase B1, membrane-associated (PLB1, PLB, K14621): human PLB1
- lysophospholipid hydrolase (NTE, NRE, K14676): human PNPLA6, PNPLA7; budding yeast NTE1

Cross-references
- RHEA: 15180
